# Resolvin

SwissLipids class SLM:000508853.
Abbreviation: Rv
Parent class: Fatty acyls and derivatives
ChEBI: CHEBI:132120
Lipid structures in the class: 12